Glycan: (Gal)2 (Glc)1 (GlcNAc)2
KEGG glycan G06825

Properties
- Mass: 910.8
- Composition: (Gal)2 (Glc)1 (GlcNAc)2

Cross-references
- CCSD
- GlyTouCan: G40155OZ
- JCGGDB: JCGG-STR012741
